EC 2.4.1.256: dolichyl-P-Glc:Glc2Man9GlcNAc2-PP-dolichol alpha-1,2-glucosyltransferase

Reaction catalysed:
- an alpha-D-Glc-(1->3)-alpha-D-Glc-(1->3)-alpha-D-Man-(1->2)-alpha-D-Man-(1->2)-alpha-D-Man-(1->3)-[alpha-D-Man-(1->2)-alpha-D-Man-(1->3)-[alpha-D-Man-(1->2)-alpha-D-Man-(1->6)]-alpha-D-Man-(1->6)]-beta-D-Man-(1->4)-beta-D-GlcNAc-(1->4)-alpha-D-GlcNAc-diphospho-di-trans,poly-cis-dolichol + a di-trans,poly-cis-dolichyl beta-D-glucosyl phosphate = a alpha-D-Glc-(1->2)-alpha-D-Glc-(1->3)-alpha-D-Glc-(1->3)-alpha-D-Man-(1->2)-alpha-D-Man-(1->2)-alpha-D-Man-(1->3)-[alpha-D-Man-(1->2)-alpha-D-Man-(1->3)-[alpha-D-Man-(1->2)-alpha-D-Man-(1->6)]-alpha-D-Man-(1->6)]-beta-D-Man-(1->4)-beta-D-GlcNAc-(1->4)-alpha-D-GlcNAc-diphospho-di-trans,poly-cis-dolichol + a di-trans,poly-cis-dolichyl phosphate + H(+)
Other names: Dol-P-Glc:Glc2Man9GlcNAc2-PP-Dol alpha1,2-glucosyltransferase
Comments:
- This eukaryotic enzyme performs the final step in the synthesis of the lipid-linked oligosaccharide, attaching D-glucose in an alpha-1,2-linkage to the outermost D-glucose in the long branch.
- The lipid-linked oligosaccharide is involved in N-linked protein glycosylation of selected asparagine residues of nascent polypeptide chains in eukaryotic cells.
Class: Transferases (EC 2.-.-.-) > Glycosyltransferases (EC 2.4.-.-) > Hexosyltransferases (EC 2.4.1.-)
Rhea reactions: an alpha-D-Glc-(1->3)-alpha-D-Glc-(1->3)-alpha-D-Man-(1->2)-alpha-D-Man-(1->2)-alpha-D-Man-(1->3)-[alpha-D-Man-(1->2)-alpha-D-Man-(1->3)-[alpha-D-Man-(1->2)-alpha-D-Man-(1->6)]-alpha-D-Man-(1->6)]-beta-D-Man-(1->4)-beta-D-GlcNAc-(1->4)-alpha-D-GlcNAc-diphospho-di-trans,poly-cis-dolichol + a di-trans,poly-cis-dolichyl beta-D-glucosyl phosphate = a alpha-D-Glc-(1->2)-alpha-D-Glc-(1->3)-alpha-D-Glc-(1->3)-alpha-D-Man-(1->2)-alpha-D-Man-(1->2)-alpha-D-Man-(1->3)-[alpha-D-Man-(1->2)-alpha-D-Man-(1->3)-[alpha-D-Man-(1->2)-alpha-D-Man-(1->6)]-alpha-D-Man-(1->6)]-beta-D-Man-(1->4)-beta-D-GlcNAc-(1->4)-alpha-D-GlcNAc-diphospho-di-trans,poly-cis-dolichol + a di-trans,poly-cis-dolichyl phosphate + H(+) (RHEA:29543)
Pathways recorded on its proteins:
- Protein modification; protein glycosylation (20)

Swiss-Prot proteins (20 in 19 organisms):
- Arabidopsis thaliana (Mouse-ear cress): ALG10 (Q8L638)
- Aspergillus fumigatus (strain ATCC MYA-4609 / CBS 101355 / FGSC A1100 / Af293) (Neosartorya fumigata): alg10 (Q4X162)
- Aspergillus nidulans (strain FGSC A4 / ATCC 38163 / CBS 112.46 / NRRL 194 / M139) (Emericella nidulans): alg10 (Q5B0M8)
- Candida albicans (strain SC5314 / ATCC MYA-2876) (Yeast): DIE2 (Q59YV2)
- Candida glabrata (strain ATCC 2001 / BCRC 20586 / JCM 3761 / NBRC 0622 / NRRL Y-65 / CBS 138) (Yeast) (Nakaseomyces glabratus): ALG10 (Q6FL34)
- Debaryomyces hansenii (strain ATCC 36239 / CBS 767 / BCRC 21394 / JCM 1990 / NBRC 0083 / IGC 2968) (Yeast) (Torulaspora hansenii): ALG10 (Q6BW42)
- Drosophila melanogaster (Fruit fly): Alg10 (Q8T8L8)
- Eremothecium gossypii (strain ATCC 10895 / CBS 109.51 / FGSC 9923 / NRRL Y-1056) (Yeast) (Ashbya gossypii): ALG10 (Q75AQ8)
- Gibberella zeae (strain ATCC MYA-4620 / CBS 123657 / FGSC 9075 / NRRL 31084 / PH-1) (Wheat head blight fungus) (Fusarium graminearum): ALG10 (Q4HZE0)
- Homo sapiens (Human): ALG10 (Q5BKT4), ALG10B (Q5I7T1)
- Kluyveromyces lactis (strain ATCC 8585 / CBS 2359 / DSM 70799 / NBRC 1267 / NRRL Y-1140 / WM37) (Yeast) (Candida sphaerica): ALG10 (Q6CN27)
- Mus musculus (Mouse): Alg10b (Q3UGP8)
- Mycosarcoma maydis (Corn smut fungus) (Ustilago maydis): ALG10 (Q4P2W6)
- Neurospora crassa (strain ATCC 24698 / 74-OR23-1A / CBS 708.71 / DSM 1257 / FGSC 987): alg-10 (Q7SA35)
- Pyricularia oryzae (strain 70-15 / ATCC MYA-4617 / FGSC 8958) (Rice blast fungus) (Magnaporthe oryzae): ALG10 (P0C147)
- Rattus norvegicus (Rat): Alg10b (O88788)
- Saccharomyces cerevisiae (strain ATCC 204508 / S288c) (Baker's yeast): DIE2 (P50076)
- Schizosaccharomyces pombe (strain 972 / ATCC 24843) (Fission yeast): alg10 (Q10254)
- Yarrowia lipolytica (strain CLIB 122 / E 150) (Yeast) (Candida lipolytica): ALG10 (Q6CEA5)
